Of ATP5MG to Treat Metabolic Syndrome-Associated Cardiovascular Diseases
Potential of ATP5MG to Treat Metabolic Syndrome-Associated Cardiovascular Diseases. Lianyong Liu, et al. Front Cardiovasc Med. 2022;9:921778. PMC9355403, F8

Taking home message on ATP5MG-centered network. Inflammatory or immune pathway mediated by ATP5MG-centered network in MetS-CVD. Chemicals or drugs target this network formed by the ceRNA subnetwork and interRNA subnetwork. This network may be involved in COVID-19.

Automatic matches of the figure's words to Homo sapiens gene names (unchecked): COX5A, ATP5MG, NDUFB8, SOD1, MDH2
Automatic matches of the figure's words to Mus musculus gene names (unchecked): Cox5a, Atp5mg, Ndufb8, Sod1, Mdh2
